MUC13 (mucin 13, cell surface associated)
Signalling relations curated in SPIKE. Organism: Homo sapiens.

- Interacts with: CFTR (Y2H) [PMID 17145710]